Regulator: THAP7 (THAP domain containing 7)
Species: Homo sapiens
Database: CollecTRI2
Regulator class: DNA-binding transcription factor
Content: signed links from curated resources and from text mining of abstracts (ExTRI2); counts in brackets are statements of an increase or a decrease

Repressed targets (1):
- CDKN1A (cyclin dependent kinase inhibitor 1A): ExTRI2 (0 up, 2 down); PMID 31372002

Targets with no sign in the literature, given a positive sign by the database's default rules (1):
- CDKN2A (cyclin dependent kinase inhibitor 2A): HTRI; PMID 19340300
